Curated chemical-gene interactions, Comparative Toxicogenomics Database
Organism: Chrysemys picta

Interactions in context:
- the compound inhibits the reaction [[6-fluorotestosterone co-treated with Norgestrel] binds to and results in increased activity of AR protein] (PMID 33049310)
- the compound binds to and results in increased activity of ESR1 protein (PMID 33049310)

Compound: chloroxylenol (MeSH C007027)
